POLR1G: pathway-derived functional interactions
Reactome functional interaction network. Organism: Homo sapiens.

- POLR1G acts on and is acted on by [activation, catalysis] H3-3A, H3C1, H3C15, H4C1.
- POLR1G is acted on by [activation] CBX3, GSK3B.
- POLR1G is functionally linked, without direction, to [same complex, shared input] BAZ1B, CAVIN1, CCNH, CDK7, DDX21, DEK, EP300, ERCC2, ERCC3, ERCC6, GTF2H1, GTF2H2, GTF2H3, GTF2H4, GTF2H5, KAT2A, KAT2B, MNAT1, MYBBP1A, MYO1C, POLR1A, POLR1B, POLR1C, POLR1D, POLR1E, POLR1F, POLR1H, POLR2E, POLR2F, POLR2H, POLR2K, POLR2L, RRN3, SF3B1, SMARCA5, TAF1A, TAF1B, TAF1C, TAF1D, TBP, TTF1, UBTF.
- POLR1G is functionally linked, without direction, to [shared input] ACTB.